RHEA:13245: isocitrate lyase

Enzyme classification: EC 4.1.3.1, isocitrate lyase
Equation: D-threo-isocitrate = glyoxylate + succinate
Left side:
- D-threo-isocitrate [D-threo-isocitrate(3−)]: CHEBI:15562; formula C6H5O7, charge -3; SMILES O=C([O-])C[C@H](C(=O)[O-])[C@@H](O)C(=O)[O-]
Right side:
- glyoxylate: CHEBI:36655; formula C2HO3, charge -1; SMILES O=CC(=O)[O-]
- succinate [succinate(2−)]: CHEBI:30031; formula C4H4O4, charge -2; SMILES O=C([O-])CCC(=O)[O-]
Reaction SMILES (left to right): O=C([O-])C[C@H](C(=O)[O-])[C@@H](O)C(=O)[O-]>>[H]C(=O)C(=O)[O-].O=C([O-])CCC(=O)[O-]
Status: approved, chemically balanced.
Gene Ontology function: GO:0004451 isocitrate lyase activity
Cross-references: M-CSA M0272; EcoCyc ISOCIT-CLEAV-RXN; MetaCyc ISOCIT-CLEAV-RXN; KEGG R00479

Enzymes curated in Swiss-Prot (56 proteins, 50 organisms):
- Acinetobacter calcoaceticus: aceA, Isocitrate lyase (P28467; experimental; PMID:1938889)
- Arabidopsis thaliana (Mouse-ear cress): ICL, Isocitrate lyase (P28297; experimental; PMID:10805817, PMID:15272001)
- Corynebacterium glutamicum (strain ATCC 13032 / DSM 20300 / JCM 1318 / BCRC 11384 / CCUG 27702 / LMG 3730 / NBRC 12168 / NCIMB 10025 / NRRL B-2784 / 534): aceA, Isocitrate lyase (P42449; experimental; PMID:8206824)
- Escherichia coli (strain K12): aceA, Isocitrate lyase (P0A9G6; experimental; PMID:3281659, PMID:7826335)
- Haloferax volcanii (strain ATCC 29605 / DSM 3757 / JCM 8879 / NBRC 14742 / NCIMB 2012 / VKM B-1768 / DS2) (Halobacterium volcanii): aceA, Isocitrate lyase (D4GTL3; experimental; PMID:9738442)
- Hyphomicrobium methylovorum: aceA, Isocitrate lyase (O50078; experimental; PMID:9395332)
- Mycobacterium tuberculosis (strain ATCC 25618 / H37Rv): aceAb, Putative isocitrate lyase subunit B (O07717; by similarity); aceAa, Putative isocitrate lyase subunit A (O07718; by similarity); icl, Isocitrate lyase (P9WKK7; experimental; PMID:24354272)
- Mycobacterium tuberculosis (strain ATCC 35801 / TMC 107 / Erdman): icl1, Isocitrate lyase 1 (H8EVV4; experimental; PMID:16689789); aceAb, Isocitrate lyase 2 (H8F3R6; experimental; PMID:16689789)
- Mycobacterium tuberculosis (strain CDC 1551 / Oshkosh): icl1, Isocitrate lyase 1 (P9WKK6; experimental; PMID:10572116, PMID:16879647); icl2, Isocitrate lyase 2 (Q8VJU4; experimental; PMID:10572116, PMID:16879647)
- Oryza sativa subsp. japonica (Rice): ICL, Isocitrate lyase (Q6Z6M4; experimental; PMID:15944756)
- Saccharomyces cerevisiae (strain ATCC 204508 / S288c) (Baker's yeast): ICL1, Isocitrate lyase (P28240; experimental; PMID:1551398, PMID:23159490, PMID:3059712, PMID:4259654)
- Aspergillus fumigatus (strain ATCC MYA-4609 / CBS 101355 / FGSC A1100 / Af293) (Neosartorya fumigata): icl1, Isocitrate lyase (Q6T267; by similarity)
- Aspergillus nidulans (strain FGSC A4 / ATCC 38163 / CBS 112.46 / NRRL 194 / M139) (Emericella nidulans): acuD, Isocitrate lyase (P28298; by similarity)
- Brassica napus (Rape): Isocitrate lyase (P25248; by similarity)
- Caenorhabditis elegans: icl-1, Bifunctional glyoxylate cycle protein (Q10663; by sequence model)
- Candida albicans (Yeast): ICL1, Isocitrate lyase (Q9P8Q7; by similarity)
- Candida glabrata (strain ATCC 2001 / BCRC 20586 / JCM 3761 / NBRC 0622 / NRRL Y-65 / CBS 138) (Yeast) (Nakaseomyces glabratus): ICL1, Isocitrate lyase (Q6FPK7; by similarity)
- Candida tropicalis (Yeast): ICL1, Isocitrate lyase (P20014; by similarity)
- Coccidioides immitis (strain RS) (Valley fever fungus): ICL1, Isocitrate lyase (Q96TP5; by similarity)
- Coprinopsis cinerea (Inky cap fungus) (Hormographiella aspergillata): ACU-7, Isocitrate lyase (O13439; by similarity)
- Coprinopsis cinerea (strain Okayama-7 / 130 / ATCC MYA-4618 / FGSC 9003) (Inky cap fungus) (Hormographiella aspergillata): ACU-7, Isocitrate lyase (A8NR45; by similarity)
- Corynebacterium efficiens (strain DSM 44549 / YS-314 / AJ 12310 / JCM 11189 / NBRC 100395): aceA, Isocitrate lyase (Q8RQN6; by similarity)
- Cucumis sativus (Cucumber): Isocitrate lyase (P49296; by similarity)
- Cucurbita maxima (Pumpkin) (Winter squash): Isocitrate lyase (P93110; by similarity)
- Debaryomyces hansenii (strain ATCC 36239 / CBS 767 / BCRC 21394 / JCM 1990 / NBRC 0083 / IGC 2968) (Yeast) (Torulaspora hansenii): ICL1, Isocitrate lyase (Q6BRY4; by similarity)
- Dendrobium crumenatum (Tropical pigeon orchid): ICL, Isocitrate lyase (Q9SE26; by similarity)
- Eremothecium gossypii (strain ATCC 10895 / CBS 109.51 / FGSC 9923 / NRRL Y-1056) (Yeast) (Ashbya gossypii): ICL1, Isocitrate lyase (O94198; by similarity)
- Escherichia coli O6:H1 (strain CFT073 / ATCC 700928 / UPEC): aceA, Isocitrate lyase (P0A9G7; by similarity)
- Gibberella zeae (strain ATCC MYA-4620 / CBS 123657 / FGSC 9075 / NRRL 31084 / PH-1) (Wheat head blight fungus) (Fusarium graminearum): ICL1, Isocitrate lyase (Q4HYR2; by similarity)
- Glycine max (Soybean) (Glycine hispida): ICL1, Isocitrate lyase 1 (P45456; by similarity); ICL2, Isocitrate lyase 2 (P45457; by similarity)
- Gossypium hirsutum (Upland cotton) (Gossypium mexicanum): Isocitrate lyase (P17069; by similarity)
- Halalkalibacterium halodurans (strain ATCC BAA-125 / DSM 18197 / FERM 7344 / JCM 9153 / C-125) (Bacillus halodurans): aceA, Isocitrate lyase (Q9K9H0; by similarity)
- Helianthus annuus (Common sunflower): Isocitrate lyase (P20699; by similarity)
- Kluyveromyces lactis (strain ATCC 8585 / CBS 2359 / DSM 70799 / NBRC 1267 / NRRL Y-1140 / WM37) (Yeast) (Candida sphaerica): ICL1, Isocitrate lyase (Q8NJ72; by similarity)
- Komagataella pastoris (Yeast) (Pichia pastoris): ICL1, Isocitrate lyase (Q9C124; by similarity)
- Leptosphaeria maculans (Blackleg fungus) (Phoma lingam): ICL1, Isocitrate lyase (Q86ZF1; by similarity)
- Mycobacterium bovis (strain ATCC BAA-935 / AF2122/97): icl, Isocitrate lyase 1 (P0A5H4; by similarity); aceA, Isocitrate lyase 2 (Q7TZA8; by similarity)
- Mycobacterium leprae (strain TN): aceA, Isocitrate lyase (P46831; by similarity)
- Neurospora crassa (strain ATCC 24698 / 74-OR23-1A / CBS 708.71 / DSM 1257 / FGSC 987): acu-3, Isocitrate lyase (P28299; by similarity)
- Pinus taeda (Loblolly pine): ICL 8, Isocitrate lyase (Q43097; by similarity)
- Pseudomonas aeruginosa (strain ATCC 15692 / DSM 22644 / CIP 104116 / JCM 14847 / LMG 12228 / 1C / PRS 101 / PAO1): PA2634, Isocitrate lyase (Q9I0K4; by similarity)
- Pyricularia oryzae (strain 70-15 / ATCC MYA-4617 / FGSC 8958) (Rice blast fungus) (Magnaporthe oryzae): ICL1, Isocitrate lyase (P0CT06; by similarity)
- Pyricularia oryzae (strain Y34) (Rice blast fungus) (Magnaporthe oryzae): ICL1, Isocitrate lyase (L7HUY5; by similarity)
- Rhodococcoides fascians (Rhodococcus fascians): icl, Isocitrate lyase (P41554; by similarity)
- Ricinus communis (Castor bean): Isocitrate lyase (P15479; by similarity)
- Salmonella typhimurium (strain LT2 / SGSC1412 / ATCC 700720): aceA, Isocitrate lyase (P51066; by similarity)
- Solanum lycopersicum (Tomato) (Lycopersicon esculentum): Isocitrate lyase (P49297; by similarity)
- Talaromyces marneffei (Penicillium marneffei): icl1, Isocitrate lyase (Q96WZ5; by similarity)
- Williopsis jadinii (Torula yeast) (Cyberlindnera jadinii): ICL1, Isocitrate lyase (Q9HFN2; by similarity)
- Yarrowia lipolytica (strain CLIB 122 / E 150) (Yeast) (Candida lipolytica): ICL1, Isocitrate lyase (P41555; by similarity)

Literature: PMID:10572116, PMID:8300547, PMID:10801489, PMID:24354272, PMID:8206824, PMID:10932251, PMID:9395332
